Reaction: cis-2-oxohex-4-enoic acid (MNXM1363905) + CO2 (MNXM13) = 2 H(+) (MNXM1) + (E)-5-methyl-2-oxo-3-hex-3-enedioate (MNXM736138)
Mass and charge balanced.
Compounds:
- cis-2-oxohex-4-enoic acid (MNXM1363905; chebi:38352), C6H8O3, charge 0, SMILES C/C=C\CC(=O)C(=O)O
- CO2 (MNXM13; chebi:16526), CO2, charge 0, SMILES O=C=O
- H(+) (MNXM1; mnx:PROTON), H, charge 1, SMILES [H+]
- (E)-5-methyl-2-oxo-3-hex-3-enedioate (MNXM736138; metacycM:CPD-9164), C7H6O5, charge -2, SMILES CC(/C=C/C(=O)C(=O)[O-])C(=O)[O-]

The same reaction in each source database:
- ModelSEED: H+ + 2-Oxo-5-methyl-cis-muconate = CO2 + 2-Hydroxy-cis-hex-2,4-dienoate

Names: 2-Oxo-5-methyl-cis-muconate carboxy-lyase; 4-oxalocrotonate decarboxylase(p-xylene); R05374; 2-oxo-3-hexenedioate decarboxylase
EC numbers: 4.1.1.77 (2-oxo-3-hexenedioate decarboxylase)
Source identifiers: ModelSEED rxn03675
MetaNetX MNXR151632
